Peptidyl-diphthamide biosynthesis in Staphylothermus marinus (strain ATCC 43588 / DSM 3639 / JCM 9404 / F1)

Class: Protein modification

Member: Diphthine synthase, gene dphB (Smar_0509), UniProt A3DLV7, EC 2.1.1.98
  2-[(3S)-amino-3-carboxypropyl]-L-histidyl-[translation elongation factor 2] + 3 S-adenosyl-L-methionine = diphthine-[translation elongation factor 2] + 3 S-adenosyl-L-homocysteine + 3 H(+) [RHEA:36415]
  Evidence for the pathway: by sequence model
